# Polycomb repressive complex 1, RING1-PCGF2-CBX4-PHC3 variant
Organism: Homo sapiens
Complex Portal accession: CPX-2615
Also called: RING1A-PCGF2-CBX4-PHC3 complex; cPRC1.2 complex; Canonical PRC1 complex

E3 ubiquitin-protein ligase that acts as a transcriptional repressor by mediating the monoubiquitination of Lys-119 of histone H2A, compacting chromatin, stalling RNA polymerase II and transcriptionally silencing genes critical for development. CBX4 contributes to the maintenance of epithelial identity in the developing epidermis by repressing non-epidermal gene expression programs.

Properties: The RING1 and PCGF component associate through extensive contacts between partially hydrophilic surfaces of their RING fingers, forming a heterodimeric RING ubiquitin ligase. The Ub-like motif in RING1 binds the CBX protein. Ub-like motifs of PCGF2/4 proteins bind PHC family members. PRC1 aggregates may form in a cooperativity-driven, hierarchical manner, for example through heterodimerization of RING1-RING2. MBT domain (IPR004092) proteins are often found associated with these complexes.

Gene Ontology: negative regulation of DNA-templated transcription (GO:0045892); histone ubiquitin ligase activity (H2A-K119 specific) (GO:0140862); chromatin (GO:0000785); heterochromatin formation (GO:0031507); PRC1 complex (GO:0035102)

Components:
- CBX4 (E3 SUMO-protein ligase CBX4, UniProt O00257)
- PCGF2 (Polycomb group RING finger protein 2, UniProt P35227)
- RING1 (E3 ubiquitin-protein ligase RING1, UniProt Q06587)
- PHC3 (Polyhomeotic-like protein 3, UniProt Q8NDX5)

EC: 2.3.2.27
Evidence: biological system reconstruction evidence based on inference from background scientific knowledge used in manual assertion (ECO:0005547)
References: PMID 34680880, PMID 22325352, PMID 26711500, PMID 28087428, PMID 34009336